2,5-di-tert-butylhydroquinone
Xenopus laevis, Comparative Toxicogenomics Database, MeSH C019359

Interactions in context:
- 2,5-di-tert-butylhydroquinone inhibits the reaction [[6-fluorotestosterone co-treated with Norgestrel] binds to and results in increased activity of AR.L protein] (PMID 33049310)
- 2,5-di-tert-butylhydroquinone binds to and results in decreased activity of ESR1.L protein (PMID 33049310)
- 2,5-di-tert-butylhydroquinone binds to and results in increased activity of ESR2.L protein (PMID 33049310)
